Curated chemical-gene interactions, Comparative Toxicogenomics Database
Organism: Oryctolagus cuniculus

The compound results in increased phosphorylation of protein:
- HLTF (PMID 20562009)

Interactions in context:
- [1,2,3,4,5,6-hexabromocyclohexane co-treated with PRL protein] inhibits the reaction [the compound results in increased phosphorylation of HLTF protein] (PMID 20562009)
- [2-(benzylaminocarbonyl)-3-(3,4-dihydroxystyryl)acrylonitrile co-treated with PRL protein] inhibits the reaction [the compound results in increased phosphorylation of HLTF protein] (PMID 20562009)
- 2-(benzylaminocarbonyl)-3-(3,4-dihydroxystyryl)acrylonitrile inhibits the reaction [[the compound co-treated with PRL protein] results in increased expression of HLTF mRNA] (PMID 20562009)
- [2-tert-butyl-9-fluoro-3,6-dihydro-7H-benz(h)imidazo(4,5-f)isoquinoline-7-one co-treated with PRL protein] inhibits the reaction [the compound results in increased phosphorylation of HLTF protein] (PMID 20562009)
- [alpha-cyano-(3,4-dihydroxy)-N-benzylcinnamide co-treated with PRL protein] inhibits the reaction [the compound results in increased phosphorylation of HLTF protein] (PMID 20562009)
- [JAK2 protein co-treated with PRL protein] promotes the reaction [the compound results in increased phosphorylation of HLTF protein] (PMID 20562009)
- [the compound co-treated with PRL protein] results in increased expression of HLTF mRNA (PMID 20562009)
- [Staurosporine co-treated with PRL protein] inhibits the reaction [the compound results in increased phosphorylation of HLTF protein] (PMID 20562009)
- [TG101209 co-treated with PRL protein] inhibits the reaction [the compound results in increased phosphorylation of HLTF protein] (PMID 20562009)
- 2-(benzylaminocarbonyl)-3-(3,4-dihydroxystyryl)acrylonitrile inhibits the reaction [[the compound co-treated with PRL protein] results in increased localization of and results in increased phosphorylation of and results in increased activity of JAK2 protein] (PMID 20562009)
- [the compound co-treated with PRL protein] results in increased localization of and results in increased phosphorylation of and results in increased activity of JAK2 protein (PMID 20562009)

Compound: Promegestone (MeSH D011397)
